# Septo-optic dysplasia
KEGG disease H00544
Category: Congenital malformation

Septo-optic dysplasia is a heterogeneous condition with optic nerve hypoplasia, dysgenesis of the septum pellucidum, and pituitary hypofunction.

## Genes
HESX1 (HESX homeobox 1)
SOX2 (SRY-box transcription factor 2)
SOX3 (SRY-box transcription factor 3)
OTX2 (orthodenticle homeobox 2)

## Classification
Human diseases in ICD-11 classification > 20 Developmental anomalies > Multiple developmental anomalies or syndromes > LD20  Syndromes with central nervous system anomalies as a major feature

## Cross-references
ICD-11: LD20.Y
MeSH: D025962
OMIM: 182230

## References
Miller SP et al. Septo-optic dysplasia plus: a spectrum of malformations of cortical development. Neurology 54:1701-3 (2000) doi:10.1212/WNL.54.8.1701
Kelberman D and Dattani MT. Genetics of septo-optic dysplasia. Pituitary 10:393-407 (2007) doi:10.1007/s11102-007-0055-5
McCabe MJ et al. Septo-optic dysplasia and other midline defects: the role of transcription factors: HESX1 and beyond. Best Pract Res Clin Endocrinol Metab 25:115-24 (2011) doi:10.1016/j.beem.2010.06.008
